Automatic matches of the figure's words to Homo sapiens gene names (unchecked): TNF, MTOR, DROSHA

Caption: Biogenesis of Regulatory ncRNAs( lncRNA,miRNA,circRNA) and Schematic Depicts of Their Regulatory Mechanism in Tumor Immunity. a) circRNAs biogenesis occur in nucleus; it downregulatetumour inflammation inhibition (↓IL6 and ↓TNF-α)leading to inhibition of cancer growth also upregulate c-mycand EMT signaling to cause cancer. b)lncRNA biogenesis also processed in nucleus; it upregulate different sigalling pathways by interact with them resulting evolution of carcinogenesis and it may regulate the transcription of various immune related genes also involve in their development and differentiation leading to inhibition of tumor evolution. c)miRNAs biogenesis processed in both nucleus and cytoplasm; it also interact with signaling pathways and regulate the development of immune componenets resulting tumor evolution and tumor growth inhibition respectively
Paper: Recent Advances in Cancer Immunotherapy Aided by Regulatory Non-Coding RNA: A Review. Debabrat Baishya, et al. Asian Pac J Cancer Prev. 2025;26(6). PMC12374534, F1
Pathway figure: Biogenesis of Regulatory ncRNAs( lncRNA,miRNA,circRNA) and Schematic Depicts of Their Regulatory Mechanism in Tumor Immunity
